The signaling pathways involved in wogonin-induced autophagy
Wogonin induces Beclin-1/PI3K and reactive oxygen species-mediated autophagy in human pancreatic cancer cells. Shao-Jun Li, et al. Oncol Lett. 2016 Dec;12(6):5059-5067. PMC5228377, F6

The signaling pathways involved in wogonin-induced autophagy. Wogonin activates Beclin-1 and PI3K. Wogonin also promotes ROS generation, inducing ROS-mediated autophagy by activating the ULK1, AKT, 4E-BP1 and CYLD signaling pathways, and inhibiting the mTOR signaling pathway. GAPDH, glyceraldehyde 3-phosphate dehydrogenase; mTOR, mammalian target of rapamycin; P-, phosphorylated; T-, total; ULK1, Unc-51 like autophagy activating kinase 1; AKT, protein kinase B; 4E-BP1, 4E-binding protein-1; PI3K, phosphatidylinositol-3-kinase; ROS, reactive oxygen species; CYLD, cylindromatosis.

Automatic matches of the figure's words to Homo sapiens gene names (unchecked): MTOR, ULK1, CYLD
Automatic matches of the figure's words to Mus musculus gene names (unchecked): Mtor, Ulk1, Cyld
